# References for The Reduced Folate Carrier (RFC) Family (TC 2.A.48)

Austin, M.U., W.S. Liau, K. Balamurugan, B. Ashokkumar, H.M. Said, and C.W. LaMunyon. (2010). Knockout of the folate transporter folt-1 causes germline and somatic defects in C. elegans. BMC Dev Biol 10: 46.
Bai, M., Q. Shen, Y. Wu, Z. Ma, Y. Wang, M. Chen, D. Liu, and L. Zhou. (2024). Evaluation of transport mechanisms of methotrexate in human choriocarcinoma cell lines by LC-MS/MS. J Pharm Biomed Anal 247: 116268.
Balamurugan, K., B. Ashokkumar, M. Moussaif, J.Y. Sze, and H.M. Said. (2007). Cloning and functional characterization of a folate transporter from the nematode Caenorhabditis elegans. Am. J. Physiol. Cell Physiol. 293: C670-681.
Bowman, B.B., D.B. McCormick, and I.H. Rosenberg. (1989). Epithelial transport of water-soluble vitamins. Annu. Rev. Nutr. 9: 187-199.
Bukhari, F.J., H. Moradi, P. Gollapudi, H. Ju Kim, N.D. Vaziri, and H.M. Said. (2011). Effect of chronic kidney disease on the expression of thiamin and folic acid transporters. Nephrol Dial Transplant 26: 2137-2144.
Dixon, K.H., B.C. Lanpher, J. Chiu, K. Kelly, and K.H. Cowan. (1994). A novel cDNA restores reduced folate carrier activity and methotrexate sensitivity to transport deficient cells. J. Biol. Chem. 269: 17-20.
Drori S., G. Jansen, R. Mauritz, G.J, Peters, and Y.G. Assaraf. (2000). Clustering of mutations in the first transmembrane domain of the human reduced folate carrier in GW1843U89-resistant leukemia cells with impaired antifolate transport and augmented folate uptake. J. Biol. Chem. 275: 30855-30863.
Dutta, B., W. Huang, M. Molero, R. Kekuda, F.H. Leibach, L.D. Devoe, V. Ganapathy, and P.D. Prasad. (1999). Cloning of the human thiamine transporter, a member of the folate transporter family. J. Biol. Chem. 274: 31925-31929.
Ferguson, P.L. and W.F. Flintoff. (1999). Topological and functional analysis of the human reduced folate carrier by hemagglutinin epitope insertion. J. Biol. Chem. 274: 16269-16278.
Flintoff, W.F., F.M.R. Williams, and H. Sadlish. (2003). The region between transmembrane domains 1 and 2 of the reduced folate carrier forms part of the substrate-binding pocket. J. Biol. Chem. 278: 40867-40876.
Gabriel, F., B. Windshügel, and C. Löw. (2025). Structure-based discovery of thiamine uptake inhibitors. Br J Pharmacol. [Epub: Ahead of Print]
Gu, X., Y. Cai, C. Zheng, K. Li, S. Zhu, S. Zhang, Z. Wang, J. Xiang, Z. Cheng, X. Ai, and C. Yang. (2025). Transplacental transfer of metformin and interaction of metformin with the uptake transporters of placental trophoblast cells. Eur J Pharm Sci 212: 107161.
He, Q. and J. Li. (2023). The evolution of folate supplementation - from one size for all to personalized, precision, poly-paths. J Transl Int Med 11: 128-137.
Henderson, G.B. (1990). Folate-binding proteins. Annu. Rev. Nutr. 10: 319-335.
Hou, Z., C. Cherian, J. Drews, J. Wu, and L.H. Matherly. (2010). Identification of the minimal functional unit of the homo-oligomeric human reduced folate carrier. J. Biol. Chem. 285: 4732-4740.
Hou, Z., S.E. Stapels, C.L. Haska, and L.H. Matherly. (2005). Localization of a substrate binding domain of the human reduced folate carrier to transmembrane domain 11 by radioaffinity labeling and cysteine-substituted accessibility methods. J. Biol. Chem. 280: 36206-36213.
Ifergan, I., G. Jansen, and Y.G. Assaraf. (2008). The Reduced Folate Carrier (RFC) Is Cytotoxic to Cells under Conditions of Severe Folate Deprivation: RFC AS A DOUBLE EDGED SWORD IN FOLATE HOMEOSTASIS. J. Biol. Chem. 283: 20687-20695.
Li, X., Y. Zhu, X. Zhang, X. An, M. Weng, J. Shi, S. Wang, C. Liu, S. Luo, and T. Zheng. (2022). An alternatively spliced STING isoform localizes in the cytoplasmic membrane and directly senses extracellular cGAMP. J Clin Invest 132:.
Manimaran, P., V.S. Subramanian, S. Karthi, K. Gandhimathi, P. Varalakshmi, R. Ganesh, A. Rathinavel, H.M. Said, and B. Ashokkumar. (2016). Novel nonsense mutation (p.Ile411Metfs*12) in the SLC19A2 gene causing Thiamine Responsive Megaloblastic Anemia in an Indian patient. Clin Chim Acta 452: 44-49.
Matherly LH., Wilson MR. and Hou Z. (2014). The major facilitative folate transporters solute carrier 19A1 and solute carrier 46A1: biology and role in antifolate chemotherapy of cancer. Drug Metab Dispos. 42(4):632-49.
Miyake, A., J. Kawasaki, H. Ngo, I. Makundi, Y. Muto, A.H. Khan, D.J. Smith, and K. Nishigaki. (2019). The reduced folate carrier: an entry receptor for a novel feline leukemia virus variant. J. Virol. [Epub: Ahead of Print]
Naushad, S.M., A.R. Rama Devi, T. Hussain, S.A. Alrokayan, M. Janaki Ramaiah, and V.K. Kutala. (2019). analysis of the structural and functional implications of R27H polymorphism. J Genet 98:.
Rodionov, D.A., P. Hebbeln, A. Eudes, J. ter Beek, I.A. Rodionova, G.B. Erkens, D.J. Slotboom, M.S. Gelfand, A.L. Osterman, A.D. Hanson, and T. Eitinger. (2009). A novel class of modular transporters for vitamins in prokaryotes. J. Bacteriol. 191: 42-51.
Sirotnak, F.M. and B. Tolner. (1999). Carrier-mediated membrane transport of folates in mammalian cells. Annu. Rev. Nutr. 19: 91-122.
Subramanian, V.S., J.S. Marchant, I. Parker, and H.M. Said. (2003). Cell biology of the human thiamine transporter-1 (hTHTR1). Intracellular trafficking and membrane targeting mechanisms. J. Biol. Chem. 278: 3976-3984.
Subramanian, V.S., S.M. Nabokina, and H.M. Said. (2014). Association of TM4SF4 with the human thiamine transporter-2 in intestinal epithelial cells. Dig Dis Sci 59: 583-590.
Szemere, Z.K. and E.A. Murphy. (2024). Import of extracellular 2''-3''cGAMP by the folate transporter, SLC19A1, establishes an antiviral response that limits herpes simplex virus-1. Antiviral Res 230: 105989.
Visentin, M., R. Zhao, and I.D. Goldman. (2012). Augmentation of reduced folate carrier-mediated folate/antifolate transport through an antiport mechanism with 5-aminoimidazole-4-carboxamide riboside monophosphate. Mol Pharmacol 82: 209-216.
Whitford, W., I. Hawkins, E. Glamuzina, F. Wilson, A. Marshall, F. Ashton, D.R. Love, J. Taylor, R. Hill, K. Lehnert, R.G. Snell, and J.C. Jacobsen. (2017). Compound heterozygous SLC19A3 mutations further refine the critical promoter region for biotin-thiamine-responsive basal ganglia disease. Cold Spring Harb Mol Case Stud 3:.
Williams, F.M.R., R.C. Murray, T.M. Underhill, and W.F. Flintoff. (1994). Isolation of a hamster cDNA clone coding for a function involved in methotrexate uptake. J. Biol. Chem. 269: 5810-5816.
Wong, S.C., S.A. Proefke, A. Bhushan, and L.H. Matherly. (1995). Isolation of a human cDNAs that restore methotrexate sensitivity and reduced folate carrier activity in methotrexate transport-defective chinese hamster ovary cells. J. Biol. Chem. 270: 17468-17475.
Yang, X., K. Hayat, R. Chen, Y. Liu, X. Bai, and W. Liu. (2025). Enantioselective transplacental transfer of xenobiotics: mechanisms, plasma protein binding, and health implications for fetal development. Arch Toxicol 99: 3689-3705.
Zhang, Q., X. Zhang, Y. Zhu, P. Sun, L. Zhang, J. Ma, Y. Zhang, L. Zeng, X. Nie, Y. Gao, Z. Li, S. Liu, J. Lou, A. Gao, L. Zhang, and P. Gao. (2022). Recognition of cyclic dinucleotides and folates by human SLC19A1. Nature. [Epub: Ahead of Print]
Zhao, R., F. Gao, Y. Wang, G.A. Diaz, B.D. Gelb, and I.D. Goldman. (2001). Impact of the reduced folate carrier on the accumulation of active thiamin metabolites in murine leukemia cells. J. Biol. Chem. 276: 1114-1118.
Zhao, R., Y.G. Assaraf, and I.D. Goldman. (1998). A mutated murine reduced folate carrier (RFC1) with increased affinity for folic acid, decreased affinity for methotrexate, and an obligatory anion requirement for transport function. J. Biol. Chem. 273: 19065-19071.